JMY: pathway-derived functional interactions
Reactome functional interaction network. Organism: Homo sapiens.

- JMY acts on and is inhibited (-) by [activation, inhibition] POU4F1.
- JMY is acted on by [catalysis] MDM2, MDM4.
- JMY is functionally linked, without direction, to [same complex, same reaction, shared input] TP53.
- JMY is functionally linked, without direction, to [same complex, shared input] EP300, PRMT5, TTC5.
- JMY is functionally linked, without direction, to [same complex] CREBBP.
- JMY is functionally linked, without direction, to [same reaction] SP1.
- JMY is functionally linked, without direction, to [shared input] RPS27A, UBA52, UBB, UBC.